COP9 signalosome complex subunit 10
KEGG ortholog K24366
Symbol: RRI2, CSN10

[Genes in model organisms]
* Saccharomyces cerevisiae (budding yeast): RRI2
